Regulon: CadR-PbrR regulon
Species: Rhodospirillum rubrum ATCC 11170
Database: RegPrecise 3
Biological process: Lead resistance; Cadmium resistance
Effector: Lead ion, (Pb2+); Cadmium, ion (Cd2+)
Regulator family: MerR
Regulator locus tag: Rru_A1026
Regulog: CadR-PbrR - Rhodospirillales
Regulator type: Transcription factor
Regulation mode: activator
Size: 1 genes in 1 operons
Method: comparative genomics reconstruction; positions are relative to the first gene's start codon

Regulated operons:
Operon cadA
  Site: ATCCTCTAGTCGCTAGAGATT at -66 (score 6.2)
  cadA (Rru_A1027): Lead, cadmium, zinc and mercury transporting ATPase (EC 3.6.3.3)
